MNXR168660: reaction in the MetaNetX namespace

Reaction: (9Z)-octadecenoate (MNXM1364393) + N-hexadecanoyl-sn-glycero-3-phosphoethanolamine (MNXM146186) + H(+) (MNXM1) = N-hexadecanoyl-1-(9Z-octadecenoyl)-sn-glycero-3-phosphoethanolamine (MNXM146041) + H2O (WATER)
Mass and charge balanced.

The same reaction in each source database:
- Rhea 45384: N-hexadecanoyl-1-(9Z-octadecenoyl)-sn-glycero-3-phosphoethanolamine + H2O = N-hexadecanoyl-sn-glycero-3-phosphoethanolamine + (9Z)-octadecenoate + H(+)
